hanpo-GEM: Thiamine metabolism
Organism: Ogataea polymorpha
11 reactions and 9 genes.

- FMN + H2O -> phosphate + riboflavin in the extracellular. acid phosphatase (secreted) (EC 3.1.3.2), encoded by Hanpo2_75774 or Hanpo2_76934. PMID 13405892. KEGG R00548.
- AMP + ATP -> 2 ADP in the cytoplasm. adenylate kinase (EC 2.7.4.3), encoded by Hanpo2_23810 or Hanpo2_6139 or Hanpo2_74692 or Hanpo2_99034. KEGG R00127.
- AMP + ATP -> 2 ADP in the mitochondrion. adenylate kinase (EC 2.7.4.10), encoded by Hanpo2_23810 or Hanpo2_6139 or Hanpo2_74692. KEGG R00127.
- AMP + GTP <-> ADP + GDP in the mitochondrion. adenylate kinase (GTP) (EC 2.7.4.10), encoded by Hanpo2_23810 or Hanpo2_6139 or Hanpo2_74692.
- 7,8-dihydroneopterin 3'-triphosphate + 3 H2O -> 7,8-dihydroneopterin + 2 H+ + 3 phosphate in the cytoplasm. alkaline phosphatase (dihydroneopterin) (EC 3.1.3.1, 3.1.3.54, 3.1.7.6), encoded by Hanpo2_88971. KEGG R04620.
- 5-(2-hydroxyethyl)-4-methylthiazole + ATP -> 4-methyl-5-(2-phosphonooxyethyl)thiazole + ADP + H+ in the cytoplasm. hydroxyethylthiazole kinase (EC 2.5.1.3, 2.7.1.50), encoded by Hanpo2_85460. KEGG R04448.
- 4-amino-2-methyl-5-diphosphomethylpyrimidine + 4-methyl-5-(2-phosphonooxyethyl)thiazole + H+ -> diphosphate + TMP in the cytoplasm. thiamine-phosphate diphosphorylase (EC 2.5.1.3, 2.7.1.50), encoded by Hanpo2_85460. KEGG R03223.
- 4-amino-5-hydroxymethyl-2-methylpyrimidine + ATP -> 4-amino-2-methyl-5-phosphomethylpyrimidine + ADP + H+ in the cytoplasm. hydroxymethylpyrimidine kinase (ATP) (EC 2.7.1.49, 2.7.4.7), encoded by Hanpo2_88615. KEGG R03471.
- 4-amino-2-methyl-5-phosphomethylpyrimidine + ATP -> 4-amino-2-methyl-5-diphosphomethylpyrimidine + ADP in the cytoplasm. phosphomethylpyrimidine kinase (EC 2.7.1.49, 2.7.4.7), encoded by Hanpo2_88615. PMID 10383756. KEGG R04509.
- 2 H2O + TDP -> H+ + 2 phosphate + thiamine in the extracellular. thiamin diphosphatase (EC 3.1.3.2), encoded by Hanpo2_75774 or Hanpo2_76934.
- H2O + TMP -> phosphate + thiamine in the extracellular. thiamin phosphatase (EC 3.1.3.2), encoded by Hanpo2_75774 or Hanpo2_76934. KEGG R02135.

Genes: Hanpo2_75774, Hanpo2_76934, Hanpo2_23810, Hanpo2_6139, Hanpo2_74692, Hanpo2_99034, Hanpo2_88971, Hanpo2_85460, Hanpo2_88615